# C1c-C5a:C8y+*-*+C6a:C1b+O1a-C1b+O5a
KEGG reaction class RC02743 (atom-type changes at the reaction centre, the different atoms and the matched atoms)

Substrate-product pairs
  2-Oxoglutarate / 3-Carboxy-1-hydroxypropyl-ThPP
  2-Oxobutanoate / 2-(alpha-Hydroxypropyl)thiamine diphosphate
  4-Methyl-2-oxopentanoate / 3-Methyl-1-hydroxybutyl-ThPP
  2-Oxoadipate / 4-Carboxy-1-hydroxybutyryl-ThPP

Reactions
  2-Oxoglutarate + Thiamin diphosphate <=> 3-Carboxy-1-hydroxypropyl-ThPP + CO2 (R00621)
  4-Methyl-2-oxopentanoate + Thiamin diphosphate <=> 3-Methyl-1-hydroxybutyl-ThPP + CO2 (R07601)
  2-Oxobutanoate + Thiamin diphosphate <=> 2-(alpha-Hydroxypropyl)thiamine diphosphate + CO2 (R10996)
  2-Oxoadipate + Thiamin diphosphate <=> 4-Carboxy-1-hydroxybutyryl-ThPP + CO2 (R13166)

Pathways
  Citrate cycle (TCA cycle) (rn00020)
  Valine, leucine and isoleucine degradation (rn00280)
  Lysine degradation (rn00310)
  Propanoate metabolism (rn00640)
  Lipoic acid metabolism (rn00785)
  Metabolic pathways (rn01100)

Orthologs
  2-oxoglutarate dehydrogenase E1 component [EC:1.2.4.2] (K00164)
  2-oxoisovalerate dehydrogenase E1 component subunit alpha [EC:1.2.4.4] (K00166)
  2-oxoisovalerate dehydrogenase E1 component subunit beta [EC:1.2.4.4] (K00167)
  multifunctional 2-oxoglutarate metabolism enzyme [EC:2.2.1.5 4.1.1.71 1.2.4.2 2.3.1.61] (K01616)
  2-oxoisovalerate dehydrogenase E1 component [EC:1.2.4.4] (K11381)
  2-oxoadipate dehydrogenase E1 component [EC:1.2.4.-] (K15791)
